Malathion
Colossoma macropomum, Comparative Toxicogenomics Database, MeSH D008294

Malathion results in increased expression of mRNA:
- ATM, ATR, BAX, HIF1A, MDM2, SESN1, TP53 (PMID 36796534)

Malathion results in decreased expression of mRNA:
- BCL2 (PMID 36796534)
